MYNN (myoneurin)
Signalling relations curated in SPIKE. Organism: Homo sapiens.

- Interacts with: PAK1 (Y2H) [PMID 20936779]